Ergosterol (cpd01170) in ModelSEED biochemistry

formula C28H44O, charge 0, mass 396.0; SMILES CC(C)[C@@H](C)/C=C/[C@@H](C)[C@H]1CC[C@H]2C3=CC=C4C[C@@H](O)CC[C@]4(C)[C@H]3CC[C@]12C; InChIKey DNVPQKQSNYMLRS-APGDWVJJSA-N

Synonyms: (22E)-ergosta-5,7,22-trien-3beta-ol; (22E,24S)-24-methylcholesta-5,7,22-trien-3beta-ol; Provitamin D2; provitamin D2

KEGG C01694; MetaCyc ERGOSTEROL; ChEBI 16933; BiGG ergst

Formed in:
- 5alpha-Ergosta-7,22-diene-3beta,5-diol => H2O + Ergosterol (rxn02612, EC 4.2.1.62)
- Vitamin D2 => Ergosterol (rxn02613)
- NADPH + H+ + 5,7,22,24(28)-Ergostatetraenol => NADP + Ergosterol (rxn03913, EC 1.3.1.71)
- Ergosterol [outside] <=> Ergosterol [inside] (rxn09646)
- H2O + ergosterol-ester <=> H+ + Ergosterol + acyl-acid (rxn13094)
- H2O + 0.01 ergosterol-ester <=> 0.02 Palmitate + 0.03 ocdca + 0.01 Ergosterol + 0.015 Myristic acid + 0.655 hexadecenoate + 0.01 hexacosanoate + 0.27 octadecenoate (rxn13258)
- H2O + O-glucosyl-ergosterol => D-Glucose + Ergosterol (rxn45826)
- H2O + 22E-ergosta-5,7,22-trien-3beta-yl (9Z)-octadec-9-enoate => H+ + Oleate + Ergosterol (rxn47572)
- H2O + ergosterol-ester <=> Ergosterol + a carboxylate (rxn50204)
- H2O + ergosteryl palmitate => H+ + Palmitate + Ergosterol (rxn50205)
- NADPH + O2 + H+ + ergosta-5,7-dienol => 2 H2O + NADP + Ergosterol (rxn50260)
Consumed in:
- Ergosterol + A <=> 2 H+ + 5,7,22,24(28)-Ergostatetraenol + AH2 (rxn06450, EC 1.3.1.71)
- Ergosterol + hn <=> Vitamin D2 (rxn11990)
- Ergosterol + Acyl-CoA <=> CoA + ergosterol-ester (rxn12855)
- 0.005603 Ergosterol + 3.2e-05 Lanosterol + 0.000114 Fecosterol + 1.5e-05 Zymosterol + 0.000125 5,7,22,24(28)-Ergostatetraenol + 0.000373 ps_BS + 0.000697 Phosphatidylethanolamine + 0.002884 Lecithin + 0.000781 Triglyceride + 0.001531 1-Phosphatidyl-myo-inositol + 9.6e-05 Episterol + 5.6e-05 4,4-dimethylzymosterol + 0.000812 ergosterol-ester + 6.6e-05 inositol-mannose-P-inositol-P-D-ceramide + 0.000351 inositol-mannose-P-inositol-P-P-ceramide + 0.000206 acyl-acid <=> lipids (rxn12877)
- 0.005155 Ergosterol + 7.4e-05 Lanosterol + 6.8e-05 Fecosterol + 1.5e-05 Zymosterol + 0.000167 5,7,22,24(28)-Ergostatetraenol + 0.000302 ps_BS + 8.3e-05 Phosphatidylethanolamine + 0.00166 Lecithin + 0.003618 Triglyceride + 0.001656 1-Phosphatidyl-myo-inositol + 6.2e-05 Episterol + 4.6e-05 4,4-dimethylzymosterol + 0.004632 ergosterol-ester + 9e-06 inositol-mannose-P-inositol-P-D-ceramide + 7.5e-05 inositol-mannose-P-inositol-P-P-ceramide + 0.000723 acyl-acid <=> lipids (rxn13038)
- 0.02 Palmitoyl-CoA + 0.03 strcoa + 0.01 Ergosterol + 0.015 Myristoyl-CoA + 0.655 Hexadecenoyl-CoA + 0.01 Hexacosanoyl-CoA + 0.27 Octadecenoyl-CoA <=> CoA + 0.01 ergosterol-ester (rxn13257)
- UDP-glucose + Ergosterol <=> UDP + H+ + ergosterol 3-beta-D-glucoside (rxn13260)
- Ergosterol + cis-octadec-9-enoyl-coa <=> CoA + 22E-ergosta-5,7,22-trien-3beta-yl (9Z)-octadec-9-enoate (rxn40649, EC 2.3.1.26)
- Ergosterol + UV <=> Vitamin D2 (rxn42193)
- NADPH + H+ + Ergosterol => NADP + ergosta-5,7-dienol (rxn43781)
- UDP-glucose + Ergosterol <=> UDP + H+ + O-glucosyl-ergosterol (rxn48272)
- Ergosterol + an acyl-CoA <=> CoA + ergosterol-ester (rxn50195)